diofenolan
Rattus norvegicus, Comparative Toxicogenomics Database, MeSH C471807

Diofenolan results in increased activity of protein:
- Esr1 (PMID 33352482)
